Organism: Arabidopsis thaliana
Source: PlantGSEA

Genes (187):
DRIP1, HIT3, HTA10, AT3G15750, AT3G59540, ROC5, emb2171, EIR1, AT3G24020, ADG1, AT1G48830, AT3G02560, AT3G16780, AT2G37190, AT1G30880, SERK2, AT1G71170, RP1, AT5G67220, SAH7, P40, AT3G19080, AT4G14320, AT3G45030, AT2G47610,
CKS2, AT4G29360, AT1G41880, NAC057, AT1G63660, CAC1, CEL5, LOS1, UBQ6, ERF53, NACA3, LCR69, TBL36, emb2204, PUM12, AT1G08360, TOM20-3, SNRNP-G, XTH4, AT5G57610, AT1G53210, NAT7, AT1G05640, ASN2, DFD,
AT3G09500, AT3G23390, AT1G77670, AT5G59850, AT2G37500, PME3, AT1G18540, ACBP6, AT2G27330, ACT1, RIP1, AT3G11250, FER1, AT5G41685, AT2G25210, AT2G45100, emb1027, AT1G06750, AT1G10417, EMB2753, AT3G08030, AT2G05220, AT4G19390, GRF12, AT2G46890,
RPL16B, BMY2, AT4G36130, AT4G10450, ROC3, AT5G26850, DMS3, PSB29, AT4G13170, GSTU6, AT5G62300, NF-YA1, AT4G38660, ACT7, AT3G21770, 3xHMG-box1, GUN5, EMB3003, EMB3010, AT5G27770, HVA22D, AT3G56340, AT2G21860, AT2G14160, NARA5,
RPS28, AT3G22440, AT5G46430, TBL35, AT2G23120, AT5G16130, SKS6, AT1G34030, AT4G02800, AT3G25600, AT5G45775, RPS15, CSLC12, AAO2, UBQ5, AT5G28060, GLR1.1, AT4G33865, AT5G27120, RPS11-BETA, AT4G28440, NRPE3B, AT1G26740, AT3G44010, ACT12,
AT3G07590, AT5G09500, TIM9, AT4G17950, AT1G20580, AT3G12030, AT1G15370, STI, TUA2, AT1G15420, AT5G07090, AT5G02960, RS27A, EMB2001, MSR1, RPL18, TUB3, TBL39, AT5G47930, AT2G44830, KUF1, AT2G36200, AT3G02960, AT1G79870, AT3G53730,
AT5G61170, AT4G03170, AT1G13380, AT5G49530, UGP1, QUA1, AT1G35780, RPL16A, PDCB1, AT1G61410, TBL1, CGL1, AT3G53940, AT3G62920, PME1, HSBP, PIP1;4, AT2G33370, AT4G30330, AT5G47530, AT2G19730, AT5G43680, TPR1, ACT3, AT5G56670,
AT5G17090, HRS1, DELTA-TIP, HTA6, AT5G42060, AT1G76880, CAC2, AT4G23000, AT1G36240, AT2G36170, AT4G15790, G6PD3

Arabidopsis genes downregulated 48 h after inoculation with Agrobacterium tumefaciens (Table3 PubmedID:16776300)

Gene list: DITT_48H_INOCULATION-WITH-TUMEFACIENS_DN
The pathogen Agrobacterium tumefaciens infects a broad range of plants, introducing the T-DNA into their genome. Contrary to all known bacterial phytopathogens, A. tumefaciens lacks the hypersensitive response-inducing hrp genes, although it introduces numerous proteins into the plant cell through a type IV secretion system. To understand the timing and extent of the plant transcriptional response to this unusual pathogen, we used an Arabidopsis 26,000-gene oligonucleotide microarray. We inoculated Arabidopsis cell cultures with an oncogenic Agrobacterium strain and analyzed four biological replicates to identify two robust sets of regulated genes, one induced and the other suppressed. In both cases, the response was distinct at 48 h after infection, but not at 24 h or earlier. The induced set includes genes encoding known defense proteins, and the repressed set is enriched with genes characteristic of cell proliferation even though a growth arrest was not visible in the inoculated cultures. The analysis of the repressed genes revealed that the conserved upstream regulatory elements Frankiebox (also known as ¡°site II¡± ) and Telobox are associated with the suppression of gene expression. The regulated gene sets should be useful in dissecting the signaling pathways in this plant-pathogen interaction
Authors: Liming Lai and Xijin Ge
Collection: Literature
